Curated chemical-gene interactions, Comparative Toxicogenomics Database
Organism: Danio rerio

The compound affects the localization of protein:
- ctnnb1 (PMID 22975441)

The compound results in increased expression of protein:
- ctnnb1 (PMID 22975441)

Interactions in context:
- [fluoranthene co-treated with chrysene co-treated with naphthalene co-treated with acenaphthene co-treated with phenanthrene co-treated with the compound co-treated with 2-methylnaphthalene] results in increased expression of CYP1A protein (PMID 29630969)
- [pyrene co-treated with fluoranthene co-treated with retene co-treated with benz(a)anthracene co-treated with chrysene co-treated with naphthalene co-treated with acenaphthene co-treated with phenanthrene co-treated with the compound] results in increased expression of CYP1A protein (PMID 29630969)

Effects on cell and tissue processes:
- [the compound affects larval behavior] which affects chemosensory behavior (PMID 29094189)
- [pyrene co-treated with fluoranthene co-treated with retene co-treated with benz(a)anthracene co-treated with chrysene co-treated with naphthalene co-treated with acenaphthene co-treated with phenanthrene co-treated with the compound] results in decreased habituation (PMID 29630969)
- the compound affects larval behavior (PMID 29094189)
- [the compound affects larval behavior] which affects optomotor response (PMID 29094189)
- [[fluoranthene co-treated with chrysene co-treated with naphthalene co-treated with acenaphthene co-treated with phenanthrene co-treated with the compound co-treated with 2-methylnaphthalene] affects response to light stimulus] which affects motor behavior (PMID 29630969)
- [the compound affects response to light stimulus] which affects motor behavior (PMID 29630969)
- [[pyrene co-treated with fluoranthene co-treated with retene co-treated with benz(a)anthracene co-treated with chrysene co-treated with naphthalene co-treated with acenaphthene co-treated with phenanthrene co-treated with the compound] affects response to light stimulus] which affects motor behavior (PMID 29630969)
- [pyrene co-treated with fluoranthene co-treated with retene co-treated with benz(a)anthracene co-treated with chrysene co-treated with naphthalene co-treated with acenaphthene co-treated with phenanthrene co-treated with the compound] affects notochord development, in Notochord (PMID 29630969)
- [fluoranthene co-treated with chrysene co-treated with naphthalene co-treated with acenaphthene co-treated with phenanthrene co-treated with the compound co-treated with 2-methylnaphthalene] affects response to light stimulus (PMID 29630969)
- the compound affects response to light stimulus (PMID 29630969)
- [pyrene co-treated with fluoranthene co-treated with retene co-treated with benz(a)anthracene co-treated with chrysene co-treated with naphthalene co-treated with acenaphthene co-treated with phenanthrene co-treated with the compound] affects response to light stimulus (PMID 29630969)

Compound: fluorene (MeSH C041509)
